MNXR110159: R06339

Reaction: gibberellin A14 (MNXM3604) = gibberellin A14 aldehyde (MNXM5767)
Not balanced or not checked.
Compounds:
- gibberellin A14 (MNXM3604; chebi:143961), C20H26O5, charge -2, SMILES C=C1C[C@]23C[C@H]1CC[C@H]2[C@]1(C)CC[C@H](O)[C@@](C)(C(=O)[O-])[C@H]1[C@@H]3C(=O)[O-]
- gibberellin A14 aldehyde (MNXM5767; chebi:143960), C20H27O4, charge -1, SMILES C=C1C[C@]23C[C@H]1CC[C@H]2[C@]1(C)CC[C@H](O)[C@@](C)(C(=O)[O-])[C@H]1[C@@H]3C=O

The same reaction in each source database:
- KEGG R06339: Gibberellin A14 aldehyde <=> Gibberellin A14
- ModelSEED rxn04212 (R06339): Gibberellin A14 aldehyde = Gibberellin A14
